Reaction: NADH + Precorrin 3 A + O2 = Precorrin 3B + NAD(+) + H2O
Not balanced or not checked.
Compounds:
- NADH (MNXM10; chebi:57945), C21H27N7O14P2, charge -2, SMILES NC(=O)C1=CN([C@@H]2O[C@H](COP(=O)([O-])OP(=O)([O-])OC[C@H]3O[C@@H](N4C=NC5=C4N=CN=C5N)[C@H](O)[C@@H]3O)[C@@H](O)[C@H]2O)C=CC1
- Precorrin 3 A (MNXM1367101; biggM:pre3a)
- O2 (MNXM735438; chebi:15379), O2, charge 0, SMILES O=O
- Precorrin 3B (MNXM1367116; biggM:pre3b)
- NAD(+) (MNXM8; chebi:57540), C21H26N7O14P2, charge -1, SMILES NC(=O)C1=CC=C[N+]([C@@H]2O[C@H](COP(=O)([O-])OP(=O)([O-])OC[C@H]3O[C@@H](N4C=NC5=C4N=CN=C5N)[C@H](O)[C@@H]3O)[C@@H](O)[C@H]2O)=C1
- H2O (WATER; mnx:WATER), H2O, charge 0, SMILES [H]O[H]

The same reaction in each source database:
- BiGG: H2O H2O + Nicotinamide adenine dinucleotide + Precorrin 3B = H+ + Nicotinamide adenine dinucleotide - reduced + O2 O2 + Precorrin 3 A
- BiGG: H2O H2O + Nicotinamide adenine dinucleotide + Precorrin 3B = 2 H+ + Nicotinamide adenine dinucleotide - reduced + O2 O2 + Precorrin 3 A

Names: Precorrin-3B synthase

Source identifiers: BiGG PRE3BS, BiGG R05217_nad
MetaNetX MNXR197368
